A drug

## Properties
* Formula: C20H21NO3
* Exact mass: 323.1521
* Mol weight: 323.38

## Efficacy
* Respiratory stimulant

The drug described above: Mepixanox (INN)
KEGG drug D07410

## Classification
* Anatomical Therapeutic Chemical (ATC) classification > R RESPIRATORY SYSTEM > R07 OTHER RESPIRATORY SYSTEM PRODUCTS > R07A OTHER RESPIRATORY SYSTEM PRODUCTS > R07AB Respiratory stimulants > R07AB09 Mepixanox

## Comment
* ATC code: R07AB09

## Cross-references
* CAS: 17854-59-0
* PubChem: 51091746
* LigandBox: D07410
* J-GLOBAL: J107.253F
